Irbesartan and hydrochlorothiazide
KEGG drug D10249
Also called: Avalide (TN); Ifirmacombi (TN)

Properties
* Component: Hydrochlorothiazide, Irbesartan

Efficacy
* Antihypertensive

Diseases
* Hypertension

Interactions
* Drug interaction

Class
* Cardiovascular agent
* DG01925  Renin-angiotensin system inhibitor
* DG03231  Antihypertensive

Products
* IRBESARTAN AND HYDROCHLOROTHIAZIDE (Alembic Pharmaceuticals), IRBESARTAN AND HYDROCHLOROTHIAZIDE (Alembic Pharmaceuticals Limited), IRBESARTAN AND HYDROCHLOROTHIAZIDE (Aurobindo Pharma Limited), IRBESARTAN AND HYDROCHLOROTHIAZIDE (AvKARE), IRBESARTAN AND HYDROCHLOROTHIAZIDE (Bryant Ranch Prepack), IRBESARTAN AND HYDROCHLOROTHIAZIDE (Bryant Ranch Prepack), IRBESARTAN AND HYDROCHLOROTHIAZIDE (Hisun Pharmaceuticals USA), IRBESARTAN AND HYDROCHLOROTHIAZIDE (LUPIN LIMITED), IRBESARTAN AND HYDROCHLOROTHIAZIDE (Legacy Pharmaceutical Packaging), IRBESARTAN AND HYDROCHLOROTHIAZIDE (Lupin Pharmaceuticals), IRBESARTAN AND HYDROCHLOROTHIAZIDE (Macleods Pharmaceuticals Limited), IRBESARTAN AND HYDROCHLOROTHIAZIDE (NuCare Pharmaceuticals), IRBESARTAN AND HYDROCHLOROTHIAZIDE (Proficient Rx LP), IRBESARTAN AND HYDROCHLOROTHIAZIDE (Proficient Rx LP), IRBESARTAN AND HYDROCHLOROTHIAZIDE (Proficient Rx LP), IRBESARTAN AND HYDROCHLOROTHIAZIDE (REMEDYREPACK), IRBESARTAN AND HYDROCHLOROTHIAZIDE (REMEDYREPACK), IRBESARTAN AND HYDROCHLOROTHIAZIDE (REMEDYREPACK), IRBESARTAN AND HYDROCHLOROTHIAZIDE (REMEDYREPACK), IRBESARTAN AND HYDROCHLOROTHIAZIDE (REMEDYREPACK), IRBESARTAN AND HYDROCHLOROTHIAZIDE (REMEDYREPACK), IRBESARTAN AND HYDROCHLOROTHIAZIDE (Rising Pharmaceuticals), IRBESARTAN AND HYDROCHLOROTHIAZIDE (Solco Healthcare US), IRBESARTAN AND HYDROCHLOROTHIAZIDE (Teva Pharmaceuticals USA), IRBESARTAN AND HYDROCHLOROTHIAZIDE (Unichem Pharmaceuticals (USA)), IRBESARTAN AND HYDROCHLOROTHIAZIDE (West-Ward Pharmaceuticals Corp.)

Classification
* Anatomical Therapeutic Chemical (ATC) classification > C CARDIOVASCULAR SYSTEM > C09 AGENTS ACTING ON THE RENIN-ANGIOTENSIN SYSTEM > C09D ANGIOTENSIN II RECEPTOR BLOCKERS (ARBs), COMBINATIONS > C09DA Angiotensin II receptor blockers (ARBs) and diuretics > C09DA04 Irbesartan and diuretics
* USP drug classification > Cardiovascular Agents > Cardiovascular Agents, Combinations > Hydrochlorothiazide/ Irbesartan
* Drug groups > Cardiovascular agent > DG01925  Renin-angiotensin system inhibitor
* Drug groups > Cardiovascular agent > DG03231  Antihypertensive
* Drug classes > Cardiovascular agent > DG03231  Antihypertensive
* New drug approvals in Europe [br08329.html] > European public assessment reports (EPAR) authorised medicine

Comment
* ATC code: C09DA04
* Product: D10249<US>

Cross-references
* PubChem: 163312280
